Pathway figure: Additional examples on TA-based MECs
Paper: Overview on Multienzymatic Cascades for the Production of Non-canonical α-Amino Acids. Sergio Martínez-Rodríguez, et al. Front Bioeng Biotechnol. 2020;8:887. PMC7431475, FIGURE 10

Caption: Additional examples on TA-based MECs. (A) Biocatalytic cascade for the asymmetric synthesis of D-Phe derivatives starting from L-α-AAs (solid square) or from α-AA racemates (dashed square). L-amino acid deaminase (LAAD) and engineered T242G mutant D-amino acid aminotransferase (D-TA) were used. (After 4 h of reaction e.e. values ranging 90 to >99% were achieved (). (B) Production of D-Phe and D-Tyr using D-TA from Bacillus sp. YM-1 (D-TA) coupled to in situ regeneration/production of the amino donor of the reaction by [GluDH/FDH/Glutamate Racemase (GluR)] (). (C) Multi-step enzyme catalyzed deracemization of D,L-2-naphthylalanine (2-NA) using DAAO/catalase/TA MEC (98% yield and 99.5% e.e.). *Lactate dehydrogenase was used to monitor the reaction course, although its inclusion in the system might help to avoid pyruvate transforming till L-Ala (). (D) Conversion of racemic AAs into D-α-AAs using AlaDH, NOX and engineered ω-TA (mut D-ω-TA) MEC (). (E) Biosynthetic pathway for D-PheGly production. Whole cells of E. coli were used, overexpressing hydroxymandelate synthase (HmaS) and hydroxymandelate oxidase (Hmo) (both from A. orientalis or S. coelicolor) and D-(4-hydroxy)-phenylglycine aminotransferase from Pseudomonas putida (HpgAT) ().)
